(2E,4E,6E,10E)-3,7,11,15-tetramethyl-2,4,6,10,14-hexadecapentaenoic acid
Mus musculus, Comparative Toxicogenomics Database, MeSH C487689

(2E,4E,6E,10E)-3,7,11,15-tetramethyl-2,4,6,10,14-hexadecapentaenoic acid results in decreased expression of mRNA:
- Acox1, Ccnd1, Ctnnb1, Cyp4a14 (PMID 17261273)

(2E,4E,6E,10E)-3,7,11,15-tetramethyl-2,4,6,10,14-hexadecapentaenoic acid results in decreased expression of protein:
- Pcna (PMID 17261273)
